Type: synthetic organic

Targets:
- peptidylprolyl isomerase A [PPIA] (inhibitor, inhibition; pKi 8.9; human; PMID 31406003)
- peptidylprolyl isomerase A [PPIA] (inhibitor, inhibition; pIC50 8.6; human; PMID 31406003)
- peptidylprolyl isomerase D [PPID] (inhibitor, inhibition; pIC50 8.6; human; PMID 31406003)

Ligand: CRV431